MNXR200853: reaction in the MetaNetX namespace

Reaction: AH2 + chermesin D methyl ester = asnovolin J + A
Not balanced or not checked.
Compounds:
- AH2 (MNXM1105763; chebi:17499), H4*, charge 0, SMILES [H][*]([H])([H])[H]
- chermesin D methyl ester (MNXM1128840; chebi:167691), C26H36O5, charge 0, SMILES COC(=O)C1=C(C)[C@@]2(C)C[C@]3(OC2=C(C)C1=O)[C@@H](C)CC[C@H]1C(C)(C)C(=O)CC[C@@]13C
- asnovolin J (MNXM1128834; chebi:167683), C26H38O5, charge 0, SMILES COC(=O)[C@@H]1C(=O)C(C)=C2O[C@@]3(C[C@]2(C)[C@H]1C)[C@@H](C)CC[C@H]1C(C)(C)C(=O)CC[C@@]13C
- A (MNXM35; chebi:13193), H4*, charge 0, SMILES [H][*]([H])([H])[H]

The same reaction in each source database:
- Rhea 67068: chermesin D methyl ester + AH2 = asnovolin J + A
